Organism: Homo sapiens

Regulation collected from pathway and interaction resources:
[this gene product] ([this gene product]) acts on [this gene product] [CellChatDB; PMID 32694982, 35253643]
PCDHA10 (Protocadherin alpha-10) activates [this gene product] [SIGNOR; PMID 16697637]
PCDHA2 (Protocadherin alpha-2) activates [this gene product] [SIGNOR; PMID 16697637]
AR (Androgen receptor) regulates transcription of [this gene product] [HTRIdb; PMID 20610535]

Intercellular roles and location: adhesion, cell adhesion, cell surface, cell surface ligand, intracellular, plasma membrane, plasma membrane transmembrane, receptor, transmembrane, transmembrane predicted

Target: PCDHGC5
Identifier: Q9Y5F6
Protein name: Protocadherin gamma-C5